# P2RX7
Type: protein
Organism: Homo sapiens
Identifier: Q99572
Protein name: P2X purinoceptor 7

Curated causal relations that act on it:
ATP (small molecule) up-regulates P2RX7 by chemical activation.
  Evidence (PMID 18827222; Homo sapiens): Pericellular ATP activates P2XRs on the T cell in an autocrine fashion (step 4) and perhaps also P2X7 receptors on the APC in a paracrine fashion resulting in IL-1beta processing and release (step 5).

clemastine (chemical) up-regulates the activity of P2RX7 by chemical activation.
  Evidence (PMID 21262970; Homo sapiens): Clemastine potentiates the human P2X7 receptor by sensitizing it to lower ATP concentrations.

GW 791343 HYDROCHLORIDE (chemical) down-regulates P2RX7 by chemical inhibition.
  Evidence (Other; Homo sapiens; Selleck)